Text mining of the figure suggests these Homo sapiens genes: GPX4, BAX, SLC7A11, FTH1, CCND1, MYC, PCNA

Caption: Ga‐V2C MXene nanozymes alleviate APAP‐induced liver injury through multi‐death pathway blockade and hepatocyte regeneration. Ga‐V2C demonstrates: (A) multienzyme‐mimetic activities: SOD, POD, GPx, and CAT‐like activities reduce oxidative stress through ROS scavenging, JNK phosphorylation reduction, and Nrf2/HO‐1 activation; (B) synergistic regulation of cell death: Restoring the Bcl‐2/Bax balance (anti‐apoptosis) and inhibiting iron‐dependent lipid peroxidation (anti‐ferroptosis) effectively block cell death; (C) enhanced hepatocyte regeneration: Activation of cell‐cycle drivers (CCND1, MYC, PCNA) promotes hepatocyte restoration and repair
Paper: Gallium‐Doped MXene Nanozymes Protect Liver Through Multi‐Death Pathway Blockade and Hepatocyte Regeneration. Xiaopeng Cai, et al. Adv Sci (Weinh). 2026 Mar;13(14). PMC12970286, F1
Pathway figure: Ga‐V2C MXene nanozymes alleviate APAP‐induced liver injury through multi‐death pathway blockade and hepatocyte regeneration
